ANGIOTENSIN II-INDUCED VASCULAR SMOOTH MUSCLE CELL MIGRATION AND GROWTH ARE MEDIATED BY CYTOCHROME P450 1B1-DEPENDENT SUPEROXIDE GENERATION
ANGIOTENSIN II-INDUCED VASCULAR SMOOTH MUSCLE CELL MIGRATION AND GROWTH ARE MEDIATED BY CYTOCHROME P450 1B1-DEPENDENT SUPEROXIDE GENERATION. Fariborz A. Yaghini, et al. Hypertension. ;55(6):1461-1467. PMC2916227, F4

ROS generated via CYP1B1 from AA released consequent to activation of cPLA2, stimulate one or more signaling molecules (ERK 1/2 and p38MAPK) that in turn mediates the action of Ang II on VSMC migration and DNA and protein syntheses in VSMCs.

Automatic matches of the figure's words to Homo sapiens gene names (unchecked): MAPK12, MAPK11, MAPK13, KAT5, MAPK1, MAPK14, MAPK3
